UMP biosynthesis via salvage pathway in Mycobacteroides abscessus (strain ATCC 19977 / DSM 44196 / CCUG 20993 / CIP 104536 / JCM 13569 / NCTC 13031 / TMC 1543 / L948) (Mycobacterium abscessus)

Class: Pyrimidine metabolism

Sub-pathway: UMP from uracil
Step 1 of 1: Uracil phosphoribosyltransferase, gene upp (MAB_3662c), UniProt B1MFZ1, EC 2.4.2.9
  UMP + diphosphate = 5-phospho-alpha-D-ribose 1-diphosphate + uracil [RHEA:13017]
  Cofactors: Mg(2+)
  Regulation: Allosterically activated by GTP.
  Function: Catalyzes the conversion of uracil and 5-phospho-alpha-D-ribose 1-diphosphate (PRPP) to UMP and diphosphate.
  Evidence for the pathway: by sequence model
